Methanofuran biosynthesis in Methanothrix thermoacetophila (strain DSM 6194 / JCM 14653 / NBRC 101360 / PT) (Methanosaeta thermophila)

Class: Cofactor biosynthesis

Member: Probable L-tyrosine/L-aspartate decarboxylase, gene mfnA (Mthe_1636), UniProt A0B9M9, EC 4.1.1.11, 4.1.1.25
  L-tyrosine + H(+) = tyramine + CO2 [RHEA:14345]
  L-aspartate + H(+) = beta-alanine + CO2 [RHEA:19497]
  Cofactors: pyridoxal 5'-phosphate
  Function: Catalyzes the decarboxylation of L-tyrosine to produce tyramine for methanofuran biosynthesis. Can also catalyze the decarboxylation of L-aspartate to produce beta-alanine for coenzyme A (CoA) biosynthesis.
  Evidence for the pathway: by sequence model
